A1443 compound
Rhipicephalus microplus, Comparative Toxicogenomics Database, MeSH C000591860

A1443 compound results in decreased activity of protein:
- RDL (PMID 24365472)
